Corynebacterium tuberculostearicum strain DSM 44922 (BioModels MODEL2407310001): One carbon pool by folate
Organism: Corynebacterium tuberculostearicum
17 reactions and 15 genes.
The model assigns no subsystems; reactions are grouped by the KEGG pathway of their KEGG reaction, so a group may be only a fragment of its pathway.

1. Aminomethyltransferase, EC 2.1.2.10
   5-Formyltetrahydrofolate + H+ → H2O + 5,10-Methenyltetrahydrofolate  (cytosol)
   Genes: WP_179386744.1

2. Methenyltetrahydrofolate cyclohydrolase, EC 1.5.1.15, 3.5.4.9
   H2O + 5,10-Methenyltetrahydrofolate ⇌ 10-Formyltetrahydrofolate + H+  (cytosol)
   Genes: WP_150850691.1 or WP_179386510.1

3. Phosphoribosylaminoimidazolecarboxamide formyltransferase, EC 2.1.2.3
   10-Formyltetrahydrofolate + 5-Amino-1-(5-Phospho-D-ribosyl)imidazole-4-carboxamide ⇌ 5-Formamido-1-(5-phospho-D-ribosyl)imidazole-4-carboxamide + 5,6,7,8-Tetrahydrofolate  (cytosol)
   Genes: WP_179386224.1

4. Formate-tetrahydrofolate ligase, EC 6.3.4.3
   ATP + Formate + 5,6,7,8-Tetrahydrofolate → 10-Formyltetrahydrofolate + ADP + Phosphate  (cytosol)
   Genes: WP_179386510.1

5. Phosphoribosylglycinamide formyltransferase, EC 2.1.2.2
   10-Formyltetrahydrofolate + N1-(5-Phospho-D-ribosyl)glycinamide ⇌ N2-Formyl-N1-(5-phospho-D-ribosyl)glycinamide + H+ + 5,6,7,8-Tetrahydrofolate  (cytosol)
   Genes: WP_179387031.1 or WP_179387550.1

6. Glycine cleavage complex, EC 2.1.2.10
   S Aminomethyldihydrolipoylprotein CH6NS2X + 5,6,7,8-Tetrahydrofolate → Dihydrolipolprotein H2S2X + 5,10-Methylenetetrahydrofolate + Ammonium  (cytosol)
   Genes: WP_179386744.1 or (WP_179386744.1 and WP_179386745.1)

7. Glycine hydroxymethyltransferase, reversible, EC 2.1.2.1
   L-Serine + 5,6,7,8-Tetrahydrofolate ⇌ Glycine + H2O + 5,10-Methylenetetrahydrofolate  (cytosol)
   Genes: WP_179386286.1

8. Methylenetetrahydrofolate dehydrogenase (NADP), EC 1.5.1.5
   5,10-Methylenetetrahydrofolate + Nicotinamide adenine dinucleotide phosphate ⇌ 5,10-Methenyltetrahydrofolate + Nicotinamide adenine dinucleotide phosphate - reduced  (cytosol)
   Genes: WP_150850691.1

9. Methylenetetrahydrofolate dehydrogenase  NAD, EC 1.5.1.15
   5,10-Methylenetetrahydrofolate + Nicotinamide adenine dinucleotide → 5,10-Methenyltetrahydrofolate + Nicotinamide adenine dinucleotide - reduced  (cytosol)
   Genes: WP_005327278.1

10. 5,10-methylenetetrahydrofolate reductase (NADH), EC 1.5.1.20
   2 H+ + 5,10-Methylenetetrahydrofolate + Nicotinamide adenine dinucleotide - reduced → 5-Methyltetrahydrofolate + Nicotinamide adenine dinucleotide  (cytosol)
   Genes: WP_179387196.1

11. Methionine synthase, EC 2.1.1.13
   5-Methyltetrahydrofolate + L-Homocysteine → H+ + L-Methionine + 5,6,7,8-Tetrahydrofolate  (cytosol)
   Genes: WP_179387197.1

12. 5 10 methylenetetrahydrofolatereductase  NADPH, EC 1.5.1.20
   2 H+ + 5,10-Methylenetetrahydrofolate + Nicotinamide adenine dinucleotide phosphate - reduced → 5-Methyltetrahydrofolate + Nicotinamide adenine dinucleotide phosphate  (cytosol)
   Genes: WP_179387196.1

13. Thymidylate synthase, EC 2.1.1.45
   DUMP + 5,10-Methylenetetrahydrofolate → 7,8-Dihydrofolate + DTMP  (cytosol)
   Genes: WP_179386214.1

14. Dihydrofolate reductase, EC 1.5.1.3
   7,8-Dihydrofolate + H+ + Nicotinamide adenine dinucleotide phosphate - reduced → Nicotinamide adenine dinucleotide phosphate + 5,6,7,8-Tetrahydrofolate  (cytosol)
   Genes: WP_179386213.1

15. Thymidylate synthase (FAD dependent), EC 2.1.1.148
   DUMP + H+ + 5,10-Methylenetetrahydrofolate + Nicotinamide adenine dinucleotide phosphate - reduced → DTMP + Nicotinamide adenine dinucleotide phosphate + 5,6,7,8-Tetrahydrofolate  (cytosol)
   Genes: WP_005325145.1

16. 5 formethyltetrahydrofolate cyclo ligase, EC 6.3.3.2
   5-Formyltetrahydrofolate + ATP → ADP + 5,10-Methenyltetrahydrofolate + Phosphate  (cytosol)
   Genes: WP_005329136.1

17. 5,6,7,8-Tetrahydrofolate:NAD+ oxidoreductase, EC 1.5.1.3
   Folate + 2 H+ + 2 Nicotinamide adenine dinucleotide - reduced → 2 Nicotinamide adenine dinucleotide + 5,6,7,8-Tetrahydrofolate  (cytosol)

Genes: WP_179386224.1, WP_179386744.1, WP_005329136.1, WP_179386510.1, WP_179387031.1, WP_179387550.1, WP_179386745.1, WP_179386286.1, WP_179387197.1, WP_150850691.1, WP_005327278.1, WP_179387196.1, WP_179386214.1, WP_005325145.1, WP_179386213.1